# References for The Putative Transglycosylase-associated Holin (T-A Hol) Family (TC 1.E.43)

Deutschbauer, A., M.N. Price, K.M. Wetmore, W. Shao, J.K. Baumohl, Z. Xu, M. Nguyen, R. Tamse, R.W. Davis, and A.P. Arkin. (2011). Evidence-based annotation of gene function in Shewanella oneidensis MR-1 using genome-wide fitness profiling across 121 conditions. PLoS Genet 7: e1002385.
Hug, L.A., B.J. Baker, K. Anantharaman, C.T. Brown, A.J. Probst, C.J. Castelle, C.N. Butterfield, A.W. Hernsdorf, Y. Amano, K. Ise, Y. Suzuki, N. Dudek, D.A. Relman, K.M. Finstad, R. Amundson, B.C. Thomas, and J.F. Banfield. (2016). A new view of the tree of life. Nat Microbiol 1: 16048.